CCN5: pathway-derived functional interactions
Reactome functional interaction network. Organism: Homo sapiens.

- CCN5 is acted on by [expression control] ESR1, NR3C1.